Kinase: STK3 (serine/threonine kinase 3)
Organism: Homo sapiens
Source: PhosphoSitePlus kinase-substrate dataset
Notation: residue and position, then seven residues on each side, with modifiable residues in lower case

Substrates (14):
- ABL1 (ABL proto-oncogene 1, non-receptor tyrosine kinase): T735 DTEWRSVtLPRDLQS (in vitro)
- LATS1 (large tumor suppressor kinase 1): S909 HQRCLAHsLVGTPNY in Pkinase (in vitro); T967 MKVINWQtSLHIPPQ in Pkinase (in vitro); T1079 EHAFyEFtFRRFFDD (in vitro); T1060 EEENVNDtLNGWYKN (in vitro); T1012 kAHPFFKtIDFSSDL (in vitro); S872 GDHPRQDsMDFSNEW in Pkinase (in vitro)
- MAP1LC3B (microtubule associated protein 1 light chain 3 beta): T50 QLPVLDktkFLVPDH in ATG8 (in vivo and in vitro)
- MOB1A (MOB kinase activator 1A): T35 LLkHAEAtLGsGNLR in Mob1_phocein (in vitro); T12 FsSRssktFKPkkNI (in vitro); T74 QINMLYGtITEFCTE in Mob1_phocein (in vitro)
- MOB1B (MOB kinase activator 1B): T74 QINMLYGtITDFCTE in Mob1_phocein (in vitro); T35 LLkHAEAtLGsGNLR in Mob1_phocein (in vivo and in vitro); T12 FGsRssktFKPkkNI (in vivo and in vitro)
- NEK2 (NIMA related kinase 2): S406 NsEsQLtsksKCKDL (in vitro); S365 LkERkFLsLASNPEL (in vitro); S356 ENLLkNYsLLkERkF (in vitro); S438 EkNYQLksRQILGMR (in vivo and in vitro)
- NR3C1 (nuclear receptor subfamily 3 group C member 1): S682 VPkDGLksQELFDEI in Hormone_recep (in vitro); T562 StWRIMTtLNMLGGR in Hormone_recep (in vitro); T668 EEYLCMKtLLLLSSV in Hormone_recep (in vitro); S746 TFLDKTMsIEFPEML (in vitro)
- PRKAA1 (protein kinase AMP-activated catalytic subunit alpha 1): T183 sDGEFLRtsCGsPNy in Pkinase (in vitro)
- PRKCA (protein kinase C alpha): S226 LNPQWNEsFtFkLKP in C2 (in vitro); T228 PQWNEsFtFkLKPsD in C2 (in vitro)
- SAV1 (salvador family WW domain containing protein 1): S36 LLRNLMPsFIRHGPT (in vivo); S269 YRHPCAPsVPRyDQP (in vivo); T26 GKYVKKEtsPLLRNL (in vivo); S27 KYVKKEtsPLLRNLM (in vivo)
- SIK3 (SIK family kinase 3): T221 TPGQLLKtWCGSPPY in Pkinase (in vitro)
- STAT3 (signal transducer and activator of transcription 3): T622 kEGGVTFtWVEkDIS in SH2 (in vivo and in vitro)
- STK3 (serine/threonine kinase 3): T378 DEEEEDGtMKRNAts (in vitro); T180 DtMAkRNtVIGTPFW in Pkinase (in vivo)
- YAP1 (Yes1 associated transcriptional regulator): S127 PQHVRAHssPAsLQL (in vivo)
